EC 4.2.3.148: cembrene C synthase (BRENDA)
Reaction: geranylgeranyl diphosphate = cembrene C + diphosphate
Class: Lyases > Carbon-oxygen lyases > Acting on phosphates
Synonyms: DtcycA

Meguro, A.; Tomita, T.; Nishiyama, M.; Kuzuyama, T. Identification and characterization of bacterial diterpene cyclases that synthesize the cembrane skeleton (2013), ChemBioChem, 14, 316-321.
Organisms: Streptomyces sp., Streptomyces sp. SANK 60404
Protein: dtcycA (M1V9Q0) [Streptomyces sp., Streptomyces sp. SANK 60404]
Natural substrates and products: geranylgeranyl diphosphate -> cembrene C + diphosphate (product: cembrene C i.e. (1E,5E,9E)-1,5,9-trimethyl-12-(propan-2-ylidene)cyclotetradeca-1,5,9-triene) [Streptomyces sp., Streptomyces sp. SANK 60404]
Substrates and products: geranylgeranyl diphosphate -> cembrene C + diphosphate (the bifunctional enzyme also produces (R)-nephthenol. See EC 4.2.3.149, nephthenol synthase; product: cembrene C i.e. (1E,5E,9E)-1,5,9-trimethyl-12-(propan-2-ylidene)cyclotetradeca-1,5,9-triene) [Streptomyces sp., Streptomyces sp. SANK 60404]
Metals and ions: Mg2+ (required) [Streptomyces sp.]
KM: 0.0937 mM for geranylgeranyl diphosphate (pH 7.5, 30°C) [Streptomyces sp.]
kcat: 0.047 s-1 for geranylgeranyl diphosphate (pH 7.5, 30°C) [Streptomyces sp.]
Subunits: homodimer (2 * 42000, SDS-PAGE) [Streptomyces sp.]
Molecular weight: 42000 Da (2 * 42000, SDS-PAGE) [Streptomyces sp.]; 95000 Da (gel filtration) [Streptomyces sp.]
pH optimum: 7.5 (assay) [Streptomyces sp.]
Temperature optimum: 30 °C (assay at) [Streptomyces sp.]
Cloning: overexpression in Escherichia coli [Streptomyces sp.]
Names used: DtcycA [Streptomyces sp.]